Cyp7a1 (Cytochrome P450 7A1, P18125), Rattus norvegicus
=======================================================

Lipid metabolism enzyme curated in SwissLipids (SLP:000001323). Curated reactions: 1.

- O2 + cholesterol + reduced-[NADPH--hemoprotein reductase] => 7alpha-hydroxycholesterol + H2O + H+ + oxidized-[NADPH--hemoprotein reductase] [RHEA:21813]